Regulon: TPP regulon
Species: Burkholderia sp. 383
Database: RegPrecise 3
Biological process: Thiamine biosynthesis
Effector: Thiamine pyrophosphate
Regulator family: RF00059
Regulog: TPP - Burkholderia
Regulator type: RNA regulatory element
Size: 5 genes in 2 operons
Method: comparative genomics reconstruction; positions are relative to the first gene's start codon

Regulated operons:
- thiO-thiS-thiG-thiE. Element: CGACGAAACAGGGGT... at -348 (score 62.1). Genes: thiO (Bcep18194_A3508): Glycine oxidase ThiO (EC 1.4.3.19); thiS (Bcep18194_A3509): Sulfur carrier protein ThiS; thiG (Bcep18194_A3510): Thiazole biosynthesis protein ThiG; thiE (Bcep18194_A3511): Thiamin-phosphate pyrophosphorylase (EC 2.5.1.3).
- thiC. Element: CCTGCTAACGCGGGG... at -242 (score 59.1). Genes: thiC (Bcep18194_A4331): Thiamin biosynthesis protein ThiC.
